Glycerophospholipid metabolism in Alkalilimnicola ehrlichii (strain ATCC BAA-1101 / DSM 17681 / MLHE-1)

Class: Membrane lipid metabolism

Member: Glycerol-3-phosphate dehydrogenase [NAD(P)+], gene gpsA (Mlg_2572), UniProt Q0A5H5, EC 1.1.1.94
  dihydroxyacetone phosphate + NADH + H(+) => sn-glycerol 3-phosphate + NAD(+) [RHEA:11092]
  dihydroxyacetone phosphate + NADPH + H(+) => sn-glycerol 3-phosphate + NADP(+) [RHEA:11096]
  Location: Cytoplasm
  Function: Catalyzes the reduction of the glycolytic intermediate dihydroxyacetone phosphate (DHAP) to sn-glycerol 3-phosphate (G3P), the key precursor for phospholipid synthesis.
  Evidence for the pathway: by sequence model
